Pentose phosphate pathway in Geobacter metallireducens (strain ATCC 53774 / DSM 7210 / GS-15)

Class: Carbohydrate degradation

Sub-pathway: D-glyceraldehyde 3-phosphate and beta-D-fructose 6-phosphate from D-ribose 5-phosphate and D-xylulose 5-phosphate (non-oxidative stage)
Step 2 of 3: Transaldolase, gene tal (Gmet_0497), UniProt Q39YD4, EC 2.2.1.2
  D-sedoheptulose 7-phosphate + D-glyceraldehyde 3-phosphate = D-erythrose 4-phosphate + beta-D-fructose 6-phosphate [RHEA:17053]
  Location: Cytoplasm
  Function: Transaldolase involved in the non-oxidative phase in the pentose phosphate pathway. Catalyzes the reversible conversion of sedoheptulose-7-phosphate and D-glyceraldehyde 3-phosphate into erythrose-4-phosphate and beta-D-fructose 6-phosphate. Transaldolase is important for the balance of metabolites in the pentose-phosphate pathway.
  Evidence for the pathway: by sequence model
